Automatic matches of the figure's words to Homo sapiens gene names (unchecked): AKT1, AKT2, AKT3, MTOR, PIK3CA, PIK3CB, PIK3CD, PIK3CG, PIK3R3, PIK3R4, PIK3R5, PIK3R6, PIK3R1, PIK3R2, PCSK7

Caption: Schematic illustration of drug screening and pro-myelinogenesis effect of gastrodin via PI3K/AKT/mTOR signaling pathway
Paper: Gastrodin promotes CNS myelinogenesis and alleviates demyelinating injury by activating the PI3K/AKT/mTOR signaling. Xiao-yu Shi, et al. Acta Pharmacol Sin. 2025 Feb 26;46(6). PMC12098701, F7
Pathway figure: Gastrodin promotes CNS myelinogenesis and alleviates demyelinating injury by activating the PI3K/AKT/mTOR signaling
